MNXR95878: Acylphosphatase (C14:1)

Reaction: (9E)-tetradecenoic acid (MNXM1364443) + phosphate (MNXM9) = Tetradecanoyl-phosphate (n-C14:1) (MNXM147614) + H2O (WATER)
Not balanced or not checked.
Compounds:
- (9E)-tetradecenoic acid (MNXM1364443; chebi:131381), C14H26O2, charge 0, SMILES CCCC/C=C/CCCCCCCC(=O)O
- phosphate (MNXM9; chebi:43474), HO4P, charge -2, SMILES [H]OP(=O)([O-])[O-]
- Tetradecanoyl-phosphate (n-C14:1) (MNXM147614; biggM:ttdceap)
- H2O (WATER; mnx:WATER), H2O, charge 0, SMILES [H]O[H]

The same reaction in each source database:
- BiGG APH141 (Acylphosphatase (C14:1)): 2 H+ + Phosphate + Tetradecenoate (n-C14:1) = H2O H2O + Tetradecanoyl-phosphate (n-C14:1)
